Pathway: protein lipoylation via endogenous pathway
Organism: Methylococcus capsulatus (strain ATCC 33009 / NCIMB 11132 / Bath)

Class: Protein modification

Sub-pathway: protein N(6)-(lipoyl)lysine from octanoyl-[acyl-carrier-protein]
Step 1 of 2: Octanoyltransferase, gene lipB (MCA0109), UniProt Q60CJ7, EC 2.3.1.181
  octanoyl-[ACP] + L-lysyl-[protein] = N(6)-octanoyl-L-lysyl-[protein] + holo-[ACP] + H(+) [RHEA:17665]
  Location: Cytoplasm
  Evidence for the pathway: by sequence model
Step 2 of 2: Lipoyl synthase, gene lipA (MCA0110), UniProt Q60CJ6, EC 2.8.1.8
  [[Fe-S] cluster scaffold protein carrying a second [4Fe-4S](2+) cluster] + N(6)-octanoyl-L-lysyl-[protein] + 2 oxidized [2Fe-2S]-[ferredoxin] + 2 S-adenosyl-L-methionine + 4 H(+) = [[Fe-S] cluster scaffold protein] + N(6)-[(R)-dihydrolipoyl]-L-lysyl-[protein] + 4 Fe(3+) + 2 hydrogen sulfide + 2 5'-deoxyadenosine + 2 L-methionine + 2 reduced [2Fe-2S]-[ferredoxin] [RHEA:16585]
  Cofactors: [4Fe-4S] cluster
  Location: Cytoplasm
  Evidence for the pathway: by sequence model
